MNXR179709: lycopene beta cyclase (LYC)

Reaction: gamma-carotene + AH2 = all-trans-beta-carotene + A
Not balanced or not checked.
Compounds:
- gamma-carotene (MNXM1048; chebi:27740), C40H56, charge 0, SMILES CC(C)=CCC/C(C)=C/C=C/C(C)=C/C=C/C(C)=C/C=C/C=C(C)/C=C/C=C(C)/C=C/C1=C(C)CCCC1(C)C
- AH2 (MNXM1102421; seedM:cpd11610)
- all-trans-beta-carotene (MNXM1108250; chebi:17579), C40H56, charge 0, SMILES CC1=C(/C=C/C(C)=C/C=C/C(C)=C/C=C/C=C(C)/C=C/C=C(C)/C=C/C2=C(C)CCCC2(C)C)C(C)(C)CCC1
- A (MNXM35; chebi:13193), H4*, charge 0, SMILES [H][*]([H])([H])[H]
EC numbers: 1.14.-.-

The same reaction in each source database:
- ModelSEED rxn31246 (lycopene beta cyclase (LYC); R_R03824_c): H+ + gamma-Carotene + AH2 = beta-Carotene + A
